Curated chemical-gene interactions, Comparative Toxicogenomics Database
Organism: Dreissena polymorpha

The compound affects the expression of mRNA:
- RPL10 (PMID 12408591)

Compound: Chlorodiphenyl (54% Chlorine) (MeSH D020111)
